# KIN82, Kin82p (Saccharomyces cerevisiae S288c)

Lipid-related gene in the LIPID MAPS Proteome Database (LMP007324). Gene ID 850453. UniProt P25341.

Synonyms: FPK2
Alternate names: Kin82p
EC Number: 2.7.11.1
Catalytic Activity: ATP + a protein = ADP + a phosphoprotein.
Function: Flippase activator that phosphorylates DFN1 and DFN2 and which is involved in the generation of phospholipid asymmetry in membranes by the inward translocation of phospholipids. {ECO:0000269 PubMed:18199685}.
Similarity: Belongs to the protein kinase superfamily. Ser/Thr protein kinase family. KIN82 subfamily. {ECO:0000255 PROSITE- ProRule:PRU00159}.
Similarity: Contains 1 protein kinase domain. {ECO:0000255 PROSITE-ProRule:PRU00159}.
GO function: ATP binding (IEA); protein kinase activity (ISS); protein serine/threonine kinase activity (IEA)
GO process: phospholipid translocation (IGI); protein phosphorylation (IGI); response to pheromone (IGI)
Domains: Pleckstrin homology-like domain; Protein kinase domain; Protein kinase-like domain; Serine/threonine-protein kinase, active site; Serine/threonine/dual specificity protein kinase, catalytic domain